MNXR199154: reaction in the MetaNetX namespace

Reaction: NADH (MNXM10) + (2R,3R)-dihydrokaempferol (MNXM1125) + H(+) (MNXM1) = Nubigenol (MNXM65013) + NAD(+) (MNXM8)
Mass and charge balanced.
Compounds:
- NADH (MNXM10; chebi:57945), C21H27N7O14P2, charge -2, SMILES NC(=O)C1=CN([C@@H]2O[C@H](COP(=O)([O-])OP(=O)([O-])OC[C@H]3O[C@@H](N4C=NC5=C4N=CN=C5N)[C@H](O)[C@@H]3O)[C@@H](O)[C@H]2O)C=CC1
- (2R,3R)-dihydrokaempferol (MNXM1125; chebi:15401), C15H12O6, charge 0, SMILES O=C1C2=C(O)C=C(O)C=C2O[C@H](C2=CC=C(O)C=C2)[C@H]1O
- H(+) (MNXM1; mnx:PROTON), H, charge 1, SMILES [H+]
- Nubigenol (MNXM65013; chebi:196288), C15H14O6, charge 0, SMILES O=C(C1=C(O)C=C(O)C=C1O)C(O)CC1=CC=C(O)C=C1
- NAD(+) (MNXM8; chebi:57540), C21H26N7O14P2, charge -1, SMILES NC(=O)C1=CC=C[N+]([C@@H]2O[C@H](COP(=O)([O-])OP(=O)([O-])OC[C@H]3O[C@@H](N4C=NC5=C4N=CN=C5N)[C@H](O)[C@@H]3O)[C@@H](O)[C@H]2O)=C1

The same reaction in each source database:
- KEGG R13071: Dihydrokaempferol + NADH + H+ <=> 2-Hydroxy-1-(2,4,6-trihydroxyphenyl)-3-(4-hydroxyphenyl)propan-1-one + NAD+
